Pathway figure: MODELS OF INSULIN RESISTANCE AND HEART FAILURE
Paper: PMC3688662
Automatic matches of the figure's words to Homo sapiens gene names (unchecked): IRS2, FOXO1, MTOR, IRS1
